Pathway figure: Increased dosage of AOX1 promoter-regulated expression cassettes leads to transcription attenuation of the methanol metabolism in Pichia pastoris
Paper: Increased dosage of AOX1 promoter-regulated expression cassettes leads to transcription attenuation of the methanol metabolism in Pichia pastoris. Elena Cámara, et al. Sci Rep. 2017;7:44302. PMC5353721, Figure 5

Caption: Glycerol uptake pathway (blue), tricarboxylic acid (TCA) cycle (orange), fatty acid metabolism (synthesis and β-oxidation) (brown), methanol assimilation (purple) and peroxisomal protein import (grey) are represented. Gene regulation in each step is indicated by a colour gradient. Unregulated genes are showed in grey.
